Organism: Homo sapiens
EC: 2.3.1.26

Function:
Catalyzes the formation of fatty acid-cholesterol esters. Plays a role in lipoprotein assembly and dietary cholesterol absorption. In addition to its acyltransferase activity, it may act as a ligase.

Reactions catalysed:
Cholesterol + Fatty acid => Cholesterol Ester + Water

Enzyme or complex: Sterol O-acyltransferase 1 (SOAT1, UniProt P35610)